Organism: not recorded
Cofactors: Magnesium
EC: 3.7.1.2

Reactions catalysed
4-Fumarylacetoacetic acid + Water => Acetoacetic acid + Fumaric acid

Enzyme or complex: Fumarylacetoacetase (fah, UniProt Q803S0)